Transport systems of one family in the Transporter Classification Database (Ribosomally synthesized protein/peptide toxins/agonists that target channels and carriers).

Snakin-1 of 88 aas which may be processed by proteolisis. See family description for details (Almasia et al. 2020).
Example: Snakin-1 (SN1) of Solanum tuberosum (potatoe)
Substrates: molecule
Protein: SN1 (Q948Z4) - Snakin-1 - Solanum tuberosum (Potato) - 1 TMS - Secreted

Snakin-2 (SN2) of the potato and of 104 aas with 1 N-terminal TMS.
Example: SN2 of Solanum tuberosum (potatoe)
Substrates: molecule
Protein: SN2 (Q93X17) - Snakin-2 - Solanum tuberosum (Potato) - Secreted

Snakin-3 of Mentha longifolia (horsemint) of 114 aas and 1 N-terminal TMS. The defensive role of Snakin-3, a member of the subfamily III of Snakin/GASA peptides in potatoes has been illucidated (Nahirñak et al. 2024). Potato Snakin-3 functions as one of the defense Snakin/GASA proteins which share 12 cysteines in conserved positions in the C-terminal region. Most of them were involved in different aspects of plant growth and development, while a small number of these peptides were reported to have antimicrobial activity or participate in abiotic stress tolerance. In potato, 18 Snakin/GASA genes were identified and classified into three groups based on phylogenetic analysis (Nahirñak et al. 2024).
Example: Snakin-3 of Mentha longifolia (horsemint)
Substrates: molecule
Protein: UYE91514.1 - snakin 3 - Mentha longifolia - 1 TMS

Peamaclein-like protein of the Musa acuminata AAA Group of 91 aas with 1 N-terminal TMS.
Example: Peamaclein-like protein of Musa acuminata
Protein: XP_064941602.1 - peamaclein-like - Musa acuminata AAA Group - 1 TMS

Uncharacterized protein of 94 aas with 1 N-terminal TMS.
Example: UP of Rehmannia glutinosa
Substrates: molecule
Protein: KAK6116925.1 - hypothetical protein DH2020_049300 - Rehmannia glutinosa - 1 TMS

GAST1 protein of 88 aas and 2 TMSs, N-terminal and centrally located.
Example: GAST1 of Ricinus communis (Castor bean)
Protein: B9R733 - GAST1 protein, putative - Ricinus communis (Castor bean) - 1 TMS

GAST1 (GIBBERELLIN STIMULATED TRANSCRIPT RELATED PROTEIN) protein of 88 aas and 1 N-terminal TMS.
Example: GAST1 protein of Cephalotus follicularis (Albany pitcher plant)
Protein: GAV78804.1 - GASA domain-containing protein, partial - Cephalotus follicularis - 1 TMS

Name of this entry: The Antimicrobial Snakin (ASN) Family (TC 8.B.46).